lignin peroxidase
Rhea reaction RHEA:48004

Enzyme classification: EC 1.11.1.14, lignin peroxidase
Equation: 1-(3,4-dimethoxyphenyl)-2-(2-methoxyphenoxy)propane-1,3-diol + H2O2 = 3,4-dimethoxybenzaldehyde + guaiacol + glycolaldehyde + H2O
Participants:
- 1-(3,4-dimethoxyphenyl)-2-(2-methoxyphenoxy)propane-1,3-diol [veratrylglycerol β-guaiacyl ether]: CHEBI:86963; formula C18H22O6, charge 0; SMILES COc1ccc(C(O)C(CO)Oc2ccccc2OC)cc1OC
- H2O2 [hydrogen peroxide]: CHEBI:16240; formula H2O2, charge 0; SMILES OO
- 3,4-dimethoxybenzaldehyde [veratraldehyde]: CHEBI:17098; formula C9H10O3, charge 0; SMILES COc1ccc(C=O)cc1OC
- guaiacol: CHEBI:28591; formula C7H8O2, charge 0; SMILES COc1ccccc1O
- glycolaldehyde: CHEBI:17071; formula C2H4O2, charge 0; SMILES O=CCO
- H2O [water]: CHEBI:15377; formula H2O, charge 0; SMILES O
Reaction SMILES (left to right): COC1=CC=CC=C1OC(CO)C(O)C1=CC(OC)=C(OC)C=C1.[H]OO[H]>>COC1=C(OC)C=C(C=O)C=C1.COC1=CC=CC=C1O.[H]C(=O)CO.[H]O[H]
Status: approved, chemically balanced.
Cross-references: MetaCyc RXN-17138; KEGG R11501

Enzymes curated in Swiss-Prot (12 proteins, 3 organisms):
- Phanerodontia chrysosporium (White-rot fungus) (Sporotrichum pruinosum): LPOA, Ligninase H8 (P06181; experimental; PMID:16593451, PMID:2303054); GLG4, Ligninase H2 (P11542; experimental; PMID:3240864); GLG5, Ligninase LG5 (P11543; by similarity); GLG3, Ligninase LG3 (P21764; by similarity); LIPA, Ligninase A (P31837; experimental; PMID:3240864); LIPB, Ligninase B (P31838; experimental; PMID:3240864); GLG2, Ligninase LG2 (P49012; by similarity); GLG6, Ligninase LG6 (P50622; by similarity)
- Trametes versicolor (White-rot fungus) (Coriolus versicolor): Ligninase A (P20011; by similarity); Ligninase B (P20012; by similarity); Ligninase C (P20013; experimental; PMID:2707445)
- Phlebia radiata (Wrinkled crust fungus): Ligninase-3 (P20010; by similarity)

Literature: PMID:9369491, PMID:8527462, PMID:25649492, PMID:2162833, PMID:9790672, PMID:8639588, PMID:2328240
